MMP10
Organism: Homo sapiens

Complexes listed under this subunit:
- MMP10 x3 [PDB; PDB:1q3a]
- TIMP1, MMP10 [PDB; PDB:3v96]
- MMP10 x2, TIMP2 x2 [PDB; PDB:4ilw]